Phospholipid metabolism in Fervidobacterium nodosum (strain ATCC 35602 / DSM 5306 / Rt17-B1)

Class: Lipid metabolism

Member: Phosphate acyltransferase, gene plsX (Fnod_0837), UniProt A7HLA7, EC 2.3.1.274
  a fatty acyl-[ACP] + phosphate = an acyl phosphate + holo-[ACP] [RHEA:42292]
  Location: Cytoplasm
  Function: Catalyzes the reversible formation of acyl-phosphate (acyl-PO(4)) from acyl-[acyl-carrier-protein] (acyl-ACP). This enzyme utilizes acyl-ACP as fatty acyl donor, but not acyl-CoA.
  Evidence for the pathway: by sequence model
